Pathway figure: Sirtuin 3 regulation: a target to alleviate Beta-hydroxybutyric acid-induced mitochondrial dysfunction in bovine granulosa cells
Paper: Sirtuin 3 regulation: a target to alleviate β-hydroxybutyric acid-induced mitochondrial dysfunction in bovine granulosa cells. Shanjiang Zhao, et al. J Anim Sci Biotechnol. 2023;14:18. PMC9926763, F8
Candidate Homo sapiens genes, from OCR of the figure and alias matching: SIRT3, NEB, FAS, MMP1, MTOR, ULK1

Caption: The possible mechanism by which Sirt3 protected fGCs from BHBA-induced cell injury. Sirtuin 3 prevented BHBA-induced oxidative stress and mitochondrial dysfunction through the AMPK-mTOR-Beclin-1 signaling pathway which may be associated with autophagy
